Compound: Matricin
KEGG compound C09499

## Properties
- Formula: C17H22O5
- Exact mass: 306.1467
- Mol weight: 306.35

## Classification
- Lipids > PR  Prenol lipids > PR01 Isoprenoids > PR0103 C15 isoprenoids (sesquiterpenes) > PR010341 Guaiane sesquiterpenoids
- Phytochemical compounds > Terpenoids > Sesquiterpenoids (C15) > Others

## Cross-references
- CAS: 29041-35-8
- PubChem: 11690
- LIPIDMAPS: LMPR0103410003
- KNApSAcK: C00003321
- NIKKAJI: J286.506H
